glycerophospholipid arachidonoyl-transferase (CoA-independent)
EC 2.3.1.147
Class: Transferases > Acyltransferases > Transferring groups other than aminoacyl groups
Systematic name: 1-organyl-2-arachidonoyl-sn-glycero-3-phosphocholine:1-organyl-2-lyso-sn-glycero-3-phosphoethanolamine arachidonoyltransferase (CoA-independent)

[Reaction]
* 1-organyl-2-arachidonoyl-sn-glycero-3-phosphocholine + 1-organyl-2-lyso-sn-glycero-3-phosphoethanolamine = 1-organyl-2-arachidonoyl-sn-glycero-3-phosphoethanolamine + 1-organyl-2-lyso-sn-glycero-3-phosphocholine

[Reactions in KEGG]
* 1-Alkyl-2-arachidonyl-sn-glycero-3-phosphocholine + 1-Alkyl-2-lyso-sn-glycero-3-phosphoethanolamine <=> 1-Alkyl-2-arachidonyl-sn-glycero-3-phosphoethanolamine + 1-Organyl-2-lyso-sn-glycero-3-phosphocholine (R04720)

[Substrates]
* 1-organyl-2-arachidonoyl-sn-glycero-3-phosphocholine; 1-organyl-2-lyso-sn-glycero-3-phosphoethanolamine

[Products]
* 1-organyl-2-arachidonoyl-sn-glycero-3-phosphoethanolamine; 1-organyl-2-lyso-sn-glycero-3-phosphocholine

[Comment]
* Catalyses the transfer of arachidonate and other polyenoic fatty acids from intact choline or ethanolamine-containing glycerophospholipids to the sn-2 position of a lyso-glycerophospholipid. The organyl group on sn-1 of the donor or acceptor molecule can be alkyl, acyl or alk-1-enyl. The term 'radyl' has sometimes been used to refer to such substituting groups. Differs from EC 2.3.1.148 glycerophospholipid acyltransferase (CoA-dependent) in not requiring CoA and in its specificity for poly-unsaturated acyl groups.

[Orthologs]
* glycerophospholipid arachidonoyl-transferase (CoA-independent) (TMEM164, K29024): human TMEM164

[History]
* EC 2.3.1.147 created 1999

[References]
* Robinson M et al. Acylation of lysophospholipids by rabbit alveolar macrophages. Specificities of CoA-dependent and CoA-independent reactions. J Biol Chem 260:7889-95 (1985) PMID:4008481
* Snyder F et al. The role of transacylases in the metabolism of arachidonate and platelet activating factor. Prog Lipid Res 31:65-86 (1992) PMID:1641397
